Automatic matches of the figure's words to Homo sapiens gene names (unchecked): LATS1, LATS2, MST1, AKT1, PIK3CB
Automatic matches of the figure's words to Mus musculus gene names (unchecked): Lats1, Lats2, Mst1, Akt1, Pik3cb

Caption: Hippo signaling pathway. The Hippo/YAP pathway was mainly mediated by the phosphorylation levels of multiple key proteins. As shown in the figure above, when the Hippo pathway is “OFF”, the translocation of non-phosphorylated YAP binds to the transcription factor TEADs1-4 to form a transcription complex, which activates the target genes including Pik3cb, promoting cell proliferation and differentiation. When the Hippo pathway is “ON”, MST1/2 (mammalian sterile20-like kinase 1/2) is initially phosphorylated, which activates LATS1/2 and MOB1 (mps one binder kinaseactivator-like1), and further promotes YAP phosphorylation. Finally, the phosphorylated YAP is modified by ubiquitination and degraded in the cytoplasms.
Paper: Dura cells in the etiopathogenesis of Crouzon syndrome: the effects of FGFR2 mutations in the dura cells on the proliferation of osteoblasts through the hippo/YAP mediated transcriptional regulation pathway. Xin-Hang Dong, et al. Am J Transl Res. 2021;13(10):11255-11270. PMC8581865, F6
Pathway figure: Dura cells in the etiopathogenesis of Crouzon syndrome: the effects of FGFR2 mutations in the dura cells on the proliferation of osteoblasts through the hippo/YAP mediated transcriptional regulation pathway
